# PRIM1
Organism: Homo sapiens
Identifier: P49642
Protein name: DNA primase small subunit

Regulation collected from pathway and interaction resources:
1. AR (Androgen receptor) regulates transcription of PRIM1 [HTRIdb; PMID 20610535]
2. MYC (Myc proto-oncogene protein) regulates transcription of PRIM1 [HTRIdb; PMID 18414489]
3. hsa-miR-15a-5p targets the mRNA of PRIM1 [miRecords; PMID 18362358]
4. hsa-miR-16 targets the mRNA of PRIM1 [miRecords; PMID 18362358]
5. Small molecules without a cited paper, each acts on PRIM1: 119182, 60750, 6253, 657237 [CancerDrugsDB]
6. Binding partners, no direction known: MRPL38 [HPRD, SPIKE; PMID 16169070]

Intercellular roles and location: intracellular